Arabidopsis thaliana: enzymatic reactions outside pathways, EC 1.10

Source: AraCyc

Reactions:
- 4 L-ascorbate + dioxygen + 4 H+ => 4 monodehydroascorbate radical + 2 H2O (EC 1.10.3.3; RXN-3541)
   enzyme: L-ascorbate oxidase, encoded by AT5G21105, AT1G21850, AT4G25240, AT4G39830, AT1G55570, AT4G37160, AT4G28090, AT3G13390, AT4G38420, AT1G75790, AT5G51480, AT1G21860, AT5G48450, AT5G66920, AT5G21100, AT4G22010, AT1G55560, AT2G23630, AT3G13400, AT4G12420
- 4 benzenediol + dioxygen => 4 benzosemiquinone + 2 H2O (EC 1.10.3.2; LACCASE-RXN)
   enzyme: laccase, encoded by AT5G01040, AT1G18140, AT5G09360, AT1G23010, AT1G71040, AT2G29130, AT3G09220, AT5G48100, AT5G01050, AT1G76160, AT4G38420, AT5G07130, AT5G58910, AT5G05390, AT2G40370, AT5G01190, AT1G41830, AT2G30210, AT2G46570, AT5G03260
   enzyme: Laccase-4, encoded by LAC4 (AT2G38080); evidence: PMID 21447792. Note: LAC4 appears to have laccase activity based on enzyme assays performed using lac4 mutants and the model substrate ABTS [PMID 21447792]. Laccase activity is typically associated with EC 1.10.3.2. The role of this enzyme in planta is still under investigation. LAC4 transcripts are expressed in Arabidopsis interfascicular fibers and vascular bundles where this enzyme may play a role in the oxidoreductase reactions required for the polymerization of lignin monomers (see monolignol glucosides biosynthesis). The potential role of this enzyme in lignin biosynthesis is further supported by the observation that lac4 mutants have reduced lignin levels [PMID 21447792].
   enzyme: Laccase-17, encoded by LAC17 (AT5G60020); evidence: PMID 21447792. Note: LAC17 appears to have laccase activity based on enzyme assays performed using lac17 mutants and the model substrate ABTS [PMID 21447792]. Laccase activity is typically associated with EC 1.10.3.2. The role of this enzyme in planta is still under investigation. LAC17 transcripts are expressed in Arabidopsis interfascicular fibers where this enzyme may play a role in the oxidoreductase reactions required for the polymerization of lignin monomers (see monolignol glucosides biosynthesis). Notably, lac17 mutants appear to have a reduced deposition of G lignin units [PMID 21447792].
